Ankrah2021 - Genome scale metabolic model of Drosophila gut microbe Acetobacter pomorum (BioModels MODEL2002040003): Vitamin B9 (folate) biosynthesis
Organism: Acetobacter pomorum
16 reactions and 14 genes.

reaction | equation | compartment | EC | gene rule | PMID
GTP cyclohydrolase I | GTP + H2O → 2-Amino-4-hydroxy-6-(erythro-1,2,3-trihydroxypropyl)dihydropteridine triphosphate + Formate + H+ | cytoplasm | 3.5.4.16 | ApDm4_1276 or ApDm4_2271 | -
Dihydroneopterin triphosphate pyrophosphatase | 2-Amino-4-hydroxy-6-(erythro-1,2,3-trihydroxypropyl)dihydropteridine triphosphate + H2O → Dihydroneopterin monophosphate + H+ + Diphosphate | cytoplasm | 3.6.1.67 | ApDm4_0855 or ApDm4_1765 or ApDm4_2267 | -
Dihydroneopterin monophosphate dephosphorylase | Dihydroneopterin monophosphate + H2O → Dihydroneopterin + Phosphate | cytoplasm | 3.6.1.- | - | -
Dihydroneopterin aldolase | Dihydroneopterin ⇌ 6-hydroxymethyl dihydropterin + Glycolaldehyde | cytoplasm | 4.1.2.25 | ApDm4_0105 | -
Dihydropteroate synthase | 4-Aminobenzoate + 6-hydroxymethyl dihydropterin → Dihydropteroate + H2O | cytoplasm | 2.5.1.15 | ApDm4_1961 | -
Dihydrofolate synthase | ATP + Dihydropteroate + L-Glutamate → ADP + 7,8-Dihydrofolate + H+ + Phosphate | cytoplasm | 6.3.2.12 | ApDm4_1969 | -
Dihydrofolate reductase | 7,8-Dihydrofolate + H+ + NADPH ⇌ NADP+ + 5,6,7,8-Tetrahydrofolate | cytoplasm | 1.5.1.3 | ApDm4_0106 | -
TetrahydrofolateL glutamate gamma ligase  ADP forming | ATP + L-Glutamate + 5,6,7,8-Tetrahydrofolate ⇌ ADP + H+ + Phosphate + THF-L-glutamate | cytoplasm | 6.3.2.17 | ApDm4_1969 | -
DHFOR2 | 7,8-Dihydrofolate + NADP+ ⇌ Folate + H+ + NADPH | cytoplasm | 1.5.1.3 | ApDm4_0106 | -
6-hydroxymethyl-dihydropterin pyrophosphokinase | 6-hydroxymethyl dihydropterin + ATP → 6-hydroxymethyl-dihydropterin pyrophosphate + AMP + H+ | cytoplasm | 2.7.6.3 | ApDm4_2676 | -
Dihydropteroate synthase | 4-Aminobenzoate + 6-hydroxymethyl-dihydropterin pyrophosphate → Dihydropteroate + Diphosphate | cytoplasm | 2.5.1.15 | ApDm4_1961 | -
4-amino-4-deoxychorismate synthase | chorismate + L-Glutamine → 4-amino-4-deoxychorismate + L-Glutamate | cytoplasm | 2.6.1.85 | ApDm4_0594 and ApDm4_1064 | -
4-aminobenzoate synthase | 4-amino-4-deoxychorismate → 4-Aminobenzoate + H+ + Pyruvate | cytoplasm | 4.1.3.38 | ApDm4_1065 | -
Folylpolyglutamate synthetase (10fthf) | 10-Formyltetrahydrofolate + ATP + L-Glutamate → 10-Formyltetrahydrofolyl L-glutamate + ADP + Phosphate | cytoplasm | 6.3.2.17 | ApDm4_1969 | -
Dihydropteridine reductase | 6,7-Dihydropteridine + 3 H+ + NADPH → NADP+ + 5,6,7,8-tetrahydropteridine | cytoplasm | 1.5.1.34 | ApDm4_2499 | -
Dihydropteridine reductase (NADH) | 6,7-Dihydropteridine + 3 H+ + NADH → NAD+ + 5,6,7,8-tetrahydropteridine | cytoplasm | 1.5.1.34 | ApDm4_2499 | -

Genes: ApDm4_1276, ApDm4_2271, ApDm4_0855, ApDm4_1765, ApDm4_2267, ApDm4_0105, ApDm4_0594, ApDm4_1064, ApDm4_1065, ApDm4_1961, ApDm4_2676, ApDm4_1969, ApDm4_0106, ApDm4_2499